Pathway: peptidoglycan biosynthesis
Organism: Shewanella halifaxensis (strain HAW-EB4)

Class: Cell wall biogenesis

Member: D-alanine--D-alanine ligase, gene ddl (Shal_1854), UniProt B0TRK1, EC 6.3.2.4
  2 D-alanine + ATP = D-alanyl-D-alanine + ADP + phosphate + H(+) [RHEA:11224]
  Cofactors: Mg(2+), Mn(2+)
  Location: Cytoplasm
  Evidence for the pathway: by sequence model
Member: Phospho-N-acetylmuramoyl-pentapeptide-transferase, gene mraY (Shal_0452), UniProt B0TQN4, EC 2.7.8.13
  UDP-N-acetyl-alpha-D-muramoyl-L-alanyl-gamma-D-glutamyl-meso-2,6-diaminopimeloyl-D-alanyl-D-alanine + di-trans,octa-cis-undecaprenyl phosphate = di-trans,octa-cis-undecaprenyl diphospho-N-acetyl-alpha-D-muramoyl-L-alanyl-D-glutamyl-meso-2,6-diaminopimeloyl-D-alanyl-D-alanine + UMP [RHEA:28386]
  Cofactors: Mg(2+)
  Location: Cell inner membrane; Multi-pass membrane protein
  Evidence for the pathway: by sequence model
Member: UDP-N-acetylglucosamine 1-carboxyvinyltransferase, gene murA (Shal_3692), UniProt B0TUW5, EC 2.5.1.7
  phosphoenolpyruvate + UDP-N-acetyl-alpha-D-glucosamine = UDP-N-acetyl-3-O-(1-carboxyvinyl)-alpha-D-glucosamine + phosphate [RHEA:18681]
  Location: Cytoplasm
  Function: Cell wall formation. Adds enolpyruvyl to UDP-N-acetylglucosamine.
  Evidence for the pathway: by sequence model
Member: UDP-N-acetylmuramate--L-alanine ligase, gene murC (Shal_0456), UniProt B0TQN8, EC 6.3.2.8
  UDP-N-acetyl-alpha-D-muramate + L-alanine + ATP = UDP-N-acetyl-alpha-D-muramoyl-L-alanine + ADP + phosphate + H(+) [RHEA:23372]
  Location: Cytoplasm
  Evidence for the pathway: by sequence model
Member: UDP-N-acetylglucosamine--N-acetylmuramyl-(pentapeptide) pyrophosphoryl-undecaprenol N-acetylglucosamine transferase, gene murG (Shal_0455), UniProt B0TQN7, EC 2.4.1.227
  di-trans,octa-cis-undecaprenyl diphospho-N-acetyl-alpha-D-muramoyl-L-alanyl-D-glutamyl-meso-2,6-diaminopimeloyl-D-alanyl-D-alanine + UDP-N-acetyl-alpha-D-glucosamine = di-trans,octa-cis-undecaprenyl diphospho-[N-acetyl-alpha-D-glucosaminyl-(1->4)]-N-acetyl-alpha-D-muramoyl-L-alanyl-D-glutamyl-meso-2,6-diaminopimeloyl-D-alanyl-D-alanine + UDP + H(+) [RHEA:31227]
  Location: Cell inner membrane; Peripheral membrane protein; Cytoplasmic side
  Evidence for the pathway: by sequence model
Member: Glutamate racemase, gene murI (Shal_4153), UniProt B0TMV5, EC 5.1.1.3
  L-glutamate = D-glutamate [RHEA:12813]
  Evidence for the pathway: by sequence model
